MNXR133270: protein-tyrosine-phosphatase

Reaction: 2-chloro-4-nitrophenol + 2 H(+) + phosphate = 2-Chloro-4-nitrophenyl phosphate + H2O
Mass and charge balanced.
Compounds:
- 2-chloro-4-nitrophenol (MNXM165876; chebi:208164), C6H4ClNO3, charge 0, SMILES O=[N+]([O-])C1=CC(Cl)=C(O)C=C1
- H(+) (MNXM1; mnx:PROTON), H, charge 1, SMILES [H+]
- phosphate (MNXM9; chebi:43474), HO4P, charge -2, SMILES [H]OP(=O)([O-])[O-]
- 2-Chloro-4-nitrophenyl phosphate (MNXM165877; sabiorkM:21247), C6H5ClNO6P, charge 0, SMILES O=[N+]([O-])C1=CC(Cl)=C(OP(=O)(O)O)C=C1
- H2O (WATER; mnx:WATER), H2O, charge 0, SMILES [H]O[H]
EC numbers: 3.1.3.48 (protein-tyrosine-phosphatase)

The same reaction in each source database:
- SABIO-RK 7196: H2O + 2-Chloro-4-nitrophenyl phosphate = Phosphate + 2-Chloro-4-nitrophenol
